Target: CGB1
Organism: Homo sapiens
Identifier: A6NKQ9
Protein name: Choriogonadotropin subunit beta variant 1

Regulation collected from pathway and interaction resources:
- AR (Androgen receptor) regulates transcription of CGB1 [HTRIdb; PMID 20610535]

Intercellular roles and location: extracellular, intracellular, ligand, secreted